Roles of the kinesin-12, 13, 14 family members in HCC
The role of kinesin family members in hepatobiliary carcinomas: from bench to bedside. Kai Zhao, et al. Biomark Res. 2024;12(NA). PMC10910842, F5

The roles of the kinesin-12, 13, 14 family members in HCC. (A) Kinesin-12 family: KIF15 interacts with proteasome 26 S subunit, non-ATPase 12 (PSMD12) and is stimulated by it. And the regulative impacts of KIF15 on HCC cells growth, proliferation, migration, and chemo-resistance have been linked to the MEK/ERK signaling. Furthermore, KIF15 also eliminates intracellular reactive oxygen species (ROS) accumulation and facilitates tumor stem cell phenotype by interacting with phosphoglycerate dehydrogenase (PHGDH) and stabilizing its expression via inhibiting proteasomal degradation. (B) Kinesin-13 family: KIF2C mediated cross-talk between WNT/β-catenin and mTORC1 signaling: WNT/β-catenin signaling caused transcriptional up-regulation of KIF2C when TCF4 bound to the KIF2C promoter. Subsequently, KIF2C interacted with TBC1D7 causing destabilization of TSC1/2 and reduced the anti-oncogenic effect of TSC2 on mTORC1 signaling transduction, finally promoted tumor development. Moreover, the pro-tumor impacts of KIF2C might also be attributed to its latent regulatory function in the Ras/MAPK and MEK/ERK signaling axes. Another family member KIF2A, negatively regulated by miR-424-5p, has also been demonstrated to facilitate malignant progression via the Notch 1 signaling, in which KIF2A interacts with Notch 1 and positively regulates its expression. (C) Kinesin-14 family: Similar to KIF2C, KIFC1 can also be transcriptionally up-regulated by TCF4, and aberrant activation of KIFC1 facilitates HCC progression through enhancing the transcriptional activity of High Mobility Group AT-Hook 1 (HMGA1), which regulates several cancer-related genes transcription (including STAT3, MMP2, E-cadherin, Vimentin, Twist1) by binding to their corresponding promoter regions. Besides, KIFC1 also participates in the stimulation of PI3K/Akt signaling via up-regulating the expression of gankyrin. Similarly, miR-532-3p plays an inhibitory role in this process by directly suppressing KIFC1 expression. As for KIFC3, it has also been demonstrated to stimulate HCC development through activating PI3K/Akt/mTOR signaling pathway

Possible Homo sapiens genes, matched automatically to the figure's text: KIF15, PHGDH, CTNNB1, TCF4, KIF2C, TSC1, TSC2, TBC1D7, KIFC1, TWIST1, MMP2, STAT3, CDH1, KIFC3, KIF2A
